Sodium/hydrogen exchanger (gene SLC9A6, UniProt A7MB44, BMDBP02294)

Organism: Bos taurus
Type: enzyme
General function: Inorganic ion transport and metabolism

Associated metabolites:
Sodium